# mmu-miR-153-3p

Organism: Mus musculus
Source: miRTarBase
Content: experimentally tested microRNA to target interactions; genes are those of the organism named

Repressed targets with strong evidence (6):
- Cacna1c (calcium channel, voltage-dependent, L type, alpha 1C subunit): Luciferase reporter assay, qRT-PCR, Western blot (site CUGUCCCACGAGAUAUGCAAAAGCAAUGC, CUGUCCCACGAGAUAgagtAAAGCAAUGC); PMID 26141787
- Clcn4 (chloride channel, voltage-sensitive 4): Luciferase reporter assay; PMID 28287144
- Cltc (clathrin heavy chain): Luciferase reporter assay; PMID 28287144
- Foxo1 (forkhead box O1): ELISA, Luciferase reporter assay, qRT-PCR (site GU); PMID 32901506
- Slc4a4 (solute carrier family 4 (anion exchanger), member 4): Luciferase reporter assay; PMID 28287144
- Tbx3 (T-box 3): Luciferase reporter assay, Northern blot, qRT-PCR; PMID 21256124

Weak evidence from HITS-CLIP, PMID 21258322 (6):
Gjc3, Il5ra, Miso1, Plekhh1, Zfp300, Zfp488

Weak evidence from HITS-CLIP, PMID 23142080 (1):
Sel1l

Weak evidence from HITS-CLIP, PMID 25083871 (3):
- Skint7 (selection and upkeep of intraepithelial T cells 7)
- Grhl3 (grainyhead like transcription factor 3)
- Tll1 (tolloid-like)
